MOCO_RNA_motif regulon
Aggregatibacter aphrophilus NJ8700, RegPrecise 3

Biological process: Molybdopterin biosynthesis; Molybdenum homeostasis
Effector: Molybdenum
Regulator family: RF01055
Regulog: MOCO_RNA_motif - Pasteurellales
Regulator type: RNA regulatory element
Size: 4 genes in 1 operons
Method: comparative genomics reconstruction; positions are relative to the first gene's start codon

Regulated operons:
- moaA-moaC-moaD-moaE. Element: TTAATCGCATAAACT... at -136 (score 73.1). Genes: moaA (NT05HA_0848): Molybdenum cofactor biosynthesis protein MoaA; moaC (NT05HA_0847): Molybdenum cofactor biosynthesis protein MoaC; moaD (NT05HA_0846): Molybdenum cofactor biosynthesis protein MoaD; moaE (NT05HA_0845): Molybdenum cofactor biosynthesis protein MoaE.
